peroben
Homo sapiens, Comparative Toxicogenomics Database, MeSH C008814

Peroben results in increased activity of protein:
- C3 (PMID 157301)

Interactions in context:
- peroben results in increased activity of [C1QA protein binds to C1QB protein binds to C1QC protein] (PMID 157301)
